Reaction: NAD+ + H2O + N6-(L-1,3-Dicarboxypropyl)-L-lysine <-> NADH + H+ + L-Lysine + 2-Oxoglutarate (SABIO-RK)

Saccharomyces cerevisiae: saccharopine dehydrogenase (NAD+, L-lysine-forming) (EC 1.5.1.7), LYS1 (P38998). Source: Overall Kinetic Mechanism of Saccharopine Dehydrogenase from Saccharomyces cerevisiae (PMID 17002315).
  - N6-(L-1,3-Dicarboxypropyl)-L-lysine + NAD+ + H2O => 2-Oxoglutarate + NADH + L-Lysine + H+; rate law Sequential; recombinant; pH 7, 25 °C; kcat/Km(NAD+) 1200 ± 100 M^-1 s^-1, concentration(unknown compound) 2.8e-06 M, Km(N6-(L-1,3-Dicarboxypropyl)-L-lysine) 0.0067 ± 0.0014 M, kcat/Km(N6-(L-1,3-Dicarboxypropyl)-L-lysine) 160 ± 30 M^-1 s^-1, concentration(N6-(L-1,3-Dicarboxypropyl)-L-lysine) 0.005 to 0.05 M, kcat 1.1 ± 0.1 s^-1, Km(NAD+) 0.0009 ± 0.0001 M, concentration(NAD+) 0.0002 to 0.002 M, Ki(NAD+) 0.0011 ± 0.0003 M
  - NADH + 2-Oxoglutarate + H+ + L-Lysine => H2O + NAD+ + N6-(L-1,3-Dicarboxypropyl)-L-lysine; recombinant; pH 7, 25 °C; Km(NADH) 1.9e-05 ± 2e-06 M, concentration(L-Lysine) 0.00071 to 0.005 M, kcat/Km(2-Oxoglutarate) 2.8e+05 ± 7e+04 M^-1 s^-1, concentration(unknown compound) 1.4e-06 M, concentration(2-Oxoglutarate) 0.0001 to 0.001 M, kcat 20 ± 1 s^-1, kcat/Km(NADH) 1.6e+06 ± 2e+05 M^-1 s^-1, kcat/Km(L-Lysine) 2.5e+04 ± 4000 M^-1 s^-1, unknown 1.3e-11 ± 2e-12 M^3, unknown 7.1e-07 ± 8e-08 M^2, concentration(NADH) 1.5e-05 to 0.0002 M, Km(L-Lysine) 0.0011 ± 0.0002 M, Km(2-Oxoglutarate) 0.00011 ± 3e-05 M
  - H2O + NAD+ + N6-(L-1,3-Dicarboxypropyl)-L-lysine => NADH + 2-Oxoglutarate + L-Lysine + H+; rate law Competitive substrate inhibition; recombinant; pH 7, 25 °C; concentration(unknown compound) 1.4e-06 M, Km(NADH) 1.9e-05 ± 2e-06 M, Ki(L-Lysine) 0.0278 ± 0.0003 M, concentration(L-Lysine) 0.005 to 0.2 M, kcat 20 ± 1 s^-1, concentration(NADH) 1.5e-05 to 0.0002 M
  - NADH + L-Lysine + 2-Oxoglutarate + H+ => H2O + N6-(L-1,3-Dicarboxypropyl)-L-lysine + NAD+; rate law Uncompetitive substrate inhibition; recombinant; pH 7, 25 °C; kcat 20 ± 1 s^-1, concentration(2-Oxoglutarate) 0.0001 to 0.05 M, Ki(2-Oxoglutarate) 0.028 ± 0.007 M, concentration(NADH) 1.5e-05 to 0.0002 M, Km(NADH) 1.9e-05 ± 2e-06 M, concentration(unknown compound) 1.4e-06 M
  - L-Lysine + H+ + 2-Oxoglutarate + NADH => NAD+ + H2O + N6-(L-1,3-Dicarboxypropyl)-L-lysine; rate law Uncompetitive product inhibition; recombinant; pH 7, 25 °C; concentration(unknown compound) 1.4e-06 M, kcat 20 ± 1 s^-1, Ki(N6-(L-1,3-Dicarboxypropyl)-L-lysine) 0.001 ± 5e-05 M, concentration(NADH) 1.5e-05 to 0.0002 M, Km(NADH) 1.9e-05 ± 2e-06 M
  - H+ + L-Lysine + NADH + 2-Oxoglutarate => H2O + NAD+ + N6-(L-1,3-Dicarboxypropyl)-L-lysine; rate law Noncompetitive product inhibition; recombinant; pH 7, 25 °C; Ki(N6-(L-1,3-Dicarboxypropyl)-L-lysine) 0.00142 ± 8e-05 M, kcat 20 ± 1 s^-1, Km(L-Lysine) 0.0011 ± 0.0002 M, concentration(L-Lysine) 0.00071 to 0.005 M, Ki(N6-(L-1,3-Dicarboxypropyl)-L-lysine) 0.0015 ± 0.0001 M, concentration(unknown compound) 1.4e-06 M
  - NADH + H+ + 2-Oxoglutarate + L-Lysine => NAD+ + H2O + N6-(L-1,3-Dicarboxypropyl)-L-lysine; rate law Noncompetitive product inhibition; recombinant; pH 7, 25 °C; kcat 20 ± 1 s^-1, concentration(unknown compound) 1.4e-06 M, Ki(N6-(L-1,3-Dicarboxypropyl)-L-lysine) 0.011 ± 0.004 M, Km(2-Oxoglutarate) 0.00011 ± 3e-05 M, Ki(N6-(L-1,3-Dicarboxypropyl)-L-lysine) 0.00095 ± 5e-05 M, concentration(2-Oxoglutarate) 0.0001 to 0.001 M
  - NADH + H+ + 2-Oxoglutarate + L-Lysine => N6-(L-1,3-Dicarboxypropyl)-L-lysine + H2O + NAD+; rate law Competitive product inhibition; recombinant; pH 7, 25 °C; Km(NADH) 1.9e-05 ± 2e-06 M, concentration(NADH) 1.5e-05 to 0.0002 M, Ki(NAD+) 0.00156 ± 3e-05 M, kcat 20 ± 1 s^-1, concentration(unknown compound) 1.4e-06 M
  - H+ + L-Lysine + 2-Oxoglutarate + NADH => H2O + NAD+ + N6-(L-1,3-Dicarboxypropyl)-L-lysine; rate law Noncompetitive product inhibition; recombinant; pH 7, 25 °C; Ki(NAD+) 0.044 ± 0.004 M, concentration(L-Lysine) 0.00071 to 0.005 M, kcat 20 ± 1 s^-1, Km(L-Lysine) 0.0011 ± 0.0002 M, concentration(unknown compound) 1.4e-06 M, Ki(NAD+) 0.004 ± 0.0001 M
  - 2-Oxoglutarate + L-Lysine + H+ + NADH => NAD+ + N6-(L-1,3-Dicarboxypropyl)-L-lysine + H2O; rate law Noncompetitive product inhibition; recombinant; pH 7, 25 °C; Ki(NAD+) 0.028 ± 0.008 M, kcat 20 ± 1 s^-1, Ki(NAD+) 0.107 ± 0.096 M, Km(2-Oxoglutarate) 0.00011 ± 3e-05 M, concentration(2-Oxoglutarate) 0.0001 to 0.001 M, concentration(unknown compound) 1.4e-06 M
  - H2O + N6-(L-1,3-Dicarboxypropyl)-L-lysine + NAD+ => L-Lysine + NADH + 2-Oxoglutarate + H+; rate law Competitive product inhibition; recombinant; pH 7, 25 °C; concentration(unknown compound) 2.8e-06 M, Ki(NADH) 3.2e-06 ± 4e-07 M, concentration(NAD+) 0.0002 to 0.002 M, kcat 1.1 ± 0.1 s^-1, Km(NAD+) 0.0009 ± 0.0001 M
  - N6-(L-1,3-Dicarboxypropyl)-L-lysine + H2O + NAD+ => L-Lysine + NADH + 2-Oxoglutarate + H+; rate law Noncompetitive product inhibition; recombinant; pH 7, 25 °C; Ki(NADH) 3.3e-05 ± 3e-06 M, kcat 1.1 ± 0.1 s^-1, concentration(unknown compound) 2.8e-06 M, Ki(NADH) 1.05e-05 ± 3e-07 M, concentration(N6-(L-1,3-Dicarboxypropyl)-L-lysine) 0.005 to 0.05 M, Km(N6-(L-1,3-Dicarboxypropyl)-L-lysine) 0.0067 ± 0.0014 M
  - H2O + N6-(L-1,3-Dicarboxypropyl)-L-lysine + NAD+ => H+ + L-Lysine + NADH + 2-Oxoglutarate; rate law Noncompetitive product inhibition; recombinant; pH 7, 25 °C; concentration(unknown compound) 2.8e-06 M, Km(NAD+) 0.0009 ± 0.0001 M, Ki(L-Lysine) 0.019 ± 0.003 M, Ki(L-Lysine) 0.033 ± 0.004 M, concentration(NAD+) 0.0002 to 0.002 M, kcat 1.1 ± 0.1 s^-1
  - N6-(L-1,3-Dicarboxypropyl)-L-lysine + H2O + NAD+ => 2-Oxoglutarate + NADH + H+ + L-Lysine; rate law Competitive product inhibition; recombinant; pH 7, 25 °C; Km(N6-(L-1,3-Dicarboxypropyl)-L-lysine) 0.0067 ± 0.0014 M, kcat 1.1 ± 0.1 s^-1, concentration(N6-(L-1,3-Dicarboxypropyl)-L-lysine) 0.005 to 0.05 M, Ki(L-Lysine) 0.00284 ± 6e-05 M, concentration(unknown compound) 2.8e-06 M
  - H2O + N6-(L-1,3-Dicarboxypropyl)-L-lysine + NAD+ => L-Lysine + H+ + 2-Oxoglutarate + NADH; rate law Noncompetitive product inhibition; recombinant; pH 7, 25 °C; concentration(N6-(L-1,3-Dicarboxypropyl)-L-lysine) 0.005 to 0.05 M, Ki(2-Oxoglutarate) 0.006 ± 0.0007 M, Km(N6-(L-1,3-Dicarboxypropyl)-L-lysine) 0.0067 ± 0.0014 M, kcat 1.1 ± 0.1 s^-1, concentration(unknown compound) 2.8e-06 M, Ki(2-Oxoglutarate) 0.064 ± 0.006 M
  - H+ + 2-Oxoglutarate + L-Lysine + NADH => H2O + NAD+ + N6-(L-1,3-Dicarboxypropyl)-L-lysine; inhibited by L-Leucine; rate law Uncompetitive inhibition; recombinant; pH 7, 25 °C; Km(NADH) 1.9e-05 ± 2e-06 M, concentration(unknown compound) 1.4e-06 M, Ki(L-Leucine) 0.00045 ± 1e-05 M, kcat 20 ± 1 s^-1, concentration(NADH) 1.5e-05 to 0.0002 M
  - L-Lysine + 2-Oxoglutarate + NADH + H+ => NAD+ + N6-(L-1,3-Dicarboxypropyl)-L-lysine + H2O; inhibited by L-Leucine; rate law Competitive inhibition; recombinant; pH 7, 25 °C; kcat 20 ± 1 s^-1, concentration(L-Lysine) 0.00071 to 0.005 M, Ki(L-Leucine) 0.00044 ± 3e-05 M, Km(L-Lysine) 0.0011 ± 0.0002 M, concentration(unknown compound) 1.4e-06 M
  - H+ + NADH + L-Lysine + 2-Oxoglutarate => NAD+ + H2O + N6-(L-1,3-Dicarboxypropyl)-L-lysine; inhibited by L-Leucine; rate law Noncompetitive inhibition; recombinant; pH 7, 25 °C; concentration(2-Oxoglutarate) 0.0001 to 0.001 M, Km(2-Oxoglutarate) 0.00011 ± 3e-05 M, kcat 20 ± 1 s^-1, Ki(L-Leucine) 0.00112 ± 0.00026 M, Ki(L-Leucine) 0.00023 ± 2e-05 M, concentration(unknown compound) 1.4e-06 M
  - 2-Oxoglutarate + H+ + NADH + L-Lysine => N6-(L-1,3-Dicarboxypropyl)-L-lysine + NAD+ + H2O; inhibited by N-Oxaloglycine; rate law Uncompetitive inhibition; recombinant; pH 7, 25 °C; kcat 20 ± 1 s^-1, Km(NADH) 1.9e-05 ± 2e-06 M, concentration(NADH) 1.5e-05 to 0.0002 M, Ki(N-Oxaloglycine) 6e-05 ± 2e-05 M, concentration(unknown compound) 1.4e-06 M
  - L-Lysine + H+ + NADH + 2-Oxoglutarate => N6-(L-1,3-Dicarboxypropyl)-L-lysine + NAD+ + H2O; inhibited by N-Oxaloglycine; rate law Noncompetitive inhibition; recombinant; pH 7, 25 °C; Ki(N-Oxaloglycine) 0.000154 ± 4e-06 M, concentration(unknown compound) 1.4e-06 M, Km(L-Lysine) 0.0011 ± 0.0002 M, kcat 20 ± 1 s^-1, concentration(L-Lysine) 0.00071 to 0.005 M, Ki(N-Oxaloglycine) 0.00036 ± 1e-05 M
  - L-Lysine + H+ + NADH + 2-Oxoglutarate => H2O + N6-(L-1,3-Dicarboxypropyl)-L-lysine + NAD+; inhibited by N-Oxaloglycine; rate law Competitive inhibition; recombinant; pH 7, 25 °C; Km(2-Oxoglutarate) 0.00011 ± 3e-05 M, concentration(unknown compound) 1.4e-06 M, kcat 20 ± 1 s^-1, Ki(N-Oxaloglycine) 0.0001 ± 2e-06 M, concentration(2-Oxoglutarate) 0.0001 to 0.001 M
  - 2-Oxoglutarate + NADH + L-Lysine + H+ => H2O + NAD+ + N6-(L-1,3-Dicarboxypropyl)-L-lysine; inhibited by Oxaloacetate; rate law Noncompetitive inhibition; recombinant; pH 7, 25 °C; Ki(Oxaloacetate) 0.0047 ± 0.0018 M, kcat 20 ± 1 s^-1, Km(NADH) 1.9e-05 ± 2e-06 M, Ki(Oxaloacetate) 0.0118 ± 0.0026 M, concentration(unknown compound) 1.4e-06 M, concentration(NADH) 1.5e-05 to 0.0002 M
  - NADH + L-Lysine + H+ + 2-Oxoglutarate => NAD+ + N6-(L-1,3-Dicarboxypropyl)-L-lysine + H2O; inhibited by Oxaloacetate; rate law Competitive inhibition; recombinant; pH 7, 25 °C; kcat 20 ± 1 s^-1, Ki(Oxaloacetate) 0.0061 ± 0.0005 M, concentration(unknown compound) 1.4e-06 M, Km(L-Lysine) 0.0011 ± 0.0002 M, concentration(L-Lysine) 0.00071 to 0.005 M
  - L-Lysine + H+ + 2-Oxoglutarate + NADH => H2O + NAD+ + N6-(L-1,3-Dicarboxypropyl)-L-lysine; inhibited by Oxaloacetate; rate law Noncompetitive inhibition; recombinant; pH 7, 25 °C; concentration(unknown compound) 1.4e-06 M, Ki(Oxaloacetate) 0.029 ± 0.008 M, Km(2-Oxoglutarate) 0.00011 ± 3e-05 M, Ki(Oxaloacetate) 0.0064 ± 0.0005 M, concentration(2-Oxoglutarate) 0.0001 to 0.001 M, kcat 20 ± 1 s^-1
  - H+ + NADH + L-Lysine + 2-Oxoglutarate => N6-(L-1,3-Dicarboxypropyl)-L-lysine + H2O + NAD+; inhibited by Pyruvate; rate law Uncompetitive inhibition; recombinant; pH 7, 25 °C; Ki(Pyruvate) 0.01121 ± 4e-05 M, concentration(NADH) 1.5e-05 to 0.0002 M, concentration(unknown compound) 1.4e-06 M, Km(NADH) 1.9e-05 ± 2e-06 M, kcat 20 ± 1 s^-1
  - 2-Oxoglutarate + NADH + L-Lysine + H+ => N6-(L-1,3-Dicarboxypropyl)-L-lysine + H2O + NAD+; inhibited by Pyruvate; rate law Competitive inhibition; recombinant; pH 7, 25 °C; Km(L-Lysine) 0.0011 ± 0.0002 M, concentration(L-Lysine) 0.00071 to 0.005 M, concentration(unknown compound) 1.4e-06 M, kcat 20 ± 1 s^-1, Ki(Pyruvate) 0.0179 ± 0.0005 M
  - NADH + 2-Oxoglutarate + H+ + L-Lysine => N6-(L-1,3-Dicarboxypropyl)-L-lysine + H2O + NAD+; inhibited by Pyruvate; rate law Competitive inhibition; recombinant; pH 7, 25 °C; kcat 20 ± 1 s^-1, concentration(unknown compound) 1.4e-06 M, Ki(Pyruvate) 0.019 ± 0.001 M, concentration(2-Oxoglutarate) 0.0001 to 0.001 M, Km(2-Oxoglutarate) 0.00011 ± 3e-05 M
  - H+ + NADH + 2-Oxoglutarate + L-Lysine => H2O + N6-(L-1,3-Dicarboxypropyl)-L-lysine + NAD+; inhibited by Glutarate; rate law Noncompetitive inhibition (S-parabolic); recombinant; pH 7, 25 °C; Ki(Glutarate) 0.0019 ± 0.0004 M, Km(NADH) 1.9e-05 ± 2e-06 M, concentration(NADH) 1.5e-05 to 0.0002 M, concentration(unknown compound) 1.4e-06 M, kcat 20 ± 1 s^-1, Ki(Glutarate) 0.0011 ± 0.0002 M
  - L-Lysine + NADH + 2-Oxoglutarate + H+ => N6-(L-1,3-Dicarboxypropyl)-L-lysine + H2O + NAD+; inhibited by Glutarate; rate law Competitive inhibition; recombinant; pH 7, 25 °C; concentration(L-Lysine) 0.00071 to 0.005 M, kcat 20 ± 1 s^-1, concentration(unknown compound) 1.4e-06 M, Km(L-Lysine) 0.0011 ± 0.0002 M, Ki(Glutarate) 0.0023 ± 0.0004 M
  - L-Lysine + NADH + H+ + 2-Oxoglutarate => NAD+ + N6-(L-1,3-Dicarboxypropyl)-L-lysine + H2O; inhibited by Glutarate; rate law Noncompetitive inhibition; recombinant; pH 7, 25 °C; Ki(Glutarate) 0.0023 ± 0.0005 M, kcat 20 ± 1 s^-1, concentration(2-Oxoglutarate) 0.0001 to 0.001 M, Ki(Glutarate) 0.001 ± 0.0001 M, Km(2-Oxoglutarate) 0.00011 ± 3e-05 M, concentration(unknown compound) 1.4e-06 M
  - L-Lysine + H+ + NADH + 2-Oxoglutarate => N6-(L-1,3-Dicarboxypropyl)-L-lysine + H2O + NAD+; recombinant; pH 7, 25 °C; concentration(NADH) 1.5e-05 to 0.0002 M, concentration(unknown compound) 1.4e-06 M, kcat 20 ± 1 s^-1, Ki(NADH) 1.8e-05 ± 4e-06 M, concentration(L-Lysine) 0.00071 to 0.005 M, Km(L-Lysine) 0.0011 ± 0.0002 M, kcat/Km(2-Oxoglutarate) 2.8e+05 ± 7e+04 M^-1 s^-1, Km(NADH) 1.9e-05 ± 2e-06 M, kcat/Km(L-Lysine) 2.5e+04 ± 4000 M^-1 s^-1, Ki(L-Lysine) 0.0006 ± 0.0001 M, kcat/Km(NADH) 1.6e+06 ± 2e+05 M^-1 s^-1, concentration(2-Oxoglutarate) 0.0001 to 0.001 M, Km(2-Oxoglutarate) 0.00011 ± 3e-05 M